Compound: Dehydrocurdione
KEGG compound C16949

## Properties
  Formula: C15H22O2
  Exact mass: 234.1620
  Mol weight: 234.33

## Cross-references
  CAS: 38230-32-9
  PubChem: 96023436
  ChEBI: 181924 80816
  KNApSAcK: C00011732
  J-GLOBAL: J17.412B
